Olfr1212 (MGI:MGI:3031046)
Organism: Mus musculus
Type: Gene Ontology causal activity model

Annotated activities:
- Or4c107 acts causally upstream of or within G protein-coupled receptor signaling pathway [sequence alignment: PMID 14611657]
- Or4c107 acts causally upstream of or within sensory perception of smell [sequence alignment: PMID 14611657]
- Or4c107 has olfactory receptor activity [sequence alignment: PMID 14611657]
Other statements:
- Or4c107 (located in membrane) [sequence alignment: PMID 14611657]